OptFlux repository model iNL895: Reactions with no subsystem (part 5 of 6)
Organism: Yarrowia lipolytica
1296 reactions and 631 genes.

820. cis-prenyltransferase step 16
   isopentenyl diphosphate + octadecaprenyl diphosphate <=> pyrophosphate + nonadecaprenyl diphosphate  (lipid particle)
   Genes: YALI0D17556g or YALI0C18799g

821. cis-prenyltransferase step 17
   isopentenyl diphosphate + nonadecaprenyl diphosphate <=> pyrophosphate + icosaprenyl diphosphate  (lipid particle)
   Genes: YALI0D17556g or YALI0C18799g

822. cis-prenyltransferase step 18
   icosaprenyl diphosphate + isopentenyl diphosphate <=> pyrophosphate + henicosaprenyl diphosphate  (lipid particle)
   Genes: YALI0D17556g or YALI0C18799g

823. cis-prenyltransferase step 19
   henicosaprenyl diphosphate + isopentenyl diphosphate <=> pyrophosphate + docosaprenyl diphosphate  (lipid particle)
   Genes: YALI0D17556g or YALI0C18799g

824. isa dolichol
   docosaprenyl diphosphate => dolichol  (lipid particle)

825. isa dolichol
   henicosaprenyl diphosphate => dolichol  (lipid particle)

826. isa dolichol
   icosaprenyl diphosphate => dolichol  (lipid particle)

827. isa dolichol
   nonadecaprenyl diphosphate => dolichol  (lipid particle)

828. isa dolichol
   octadecaprenyl diphosphate => dolichol  (lipid particle)

829. isa dolichol
   heptadecaprenyl diphosphate => dolichol  (lipid particle)

830. isa dolichol
   hexadecaprenyl diphosphate => dolichol  (lipid particle)

831. isa dolichol
   pentadecaprenyl diphosphate => dolichol  (lipid particle)

832. isa dolichol
   tetradecaprenyl diphosphate => dolichol  (lipid particle)

833. citrate to cis-aconitate(3-)
   citrate(3-) <=> cis-aconitate(3-) + H2O  (cytoplasm)
   Genes: YALI0D09361g

834. cis-aconitate(3-) to isocitrate
   cis-aconitate(3-) + H2O <=> isocitrate(3-)  (cytoplasm)
   Genes: YALI0D09361g

835. isocitrate lyase
   isocitrate(3-) => glyoxylate + succinate  (cytoplasm)
   Genes: YALI0C16885g

836. spontaneous cis-aconitate(3-) to trans-aconitate
   cis-aconitate(3-) <=> trans-aconitate(3-)  (cytoplasm)
   Evidence: PMID 11329290

837. CMP nucleosidase
   CMP + H2O => ribose-5-phosphate + cytosine  (cytoplasm)
   Evidence: PMID 18846089

838. cytosine deaminase
   cytosine + H+ + H2O => ammonium + uracil  (cytoplasm)
   Genes: YALI0F22517g

839. deoxyribokinase
   2-deoxy-D-ribose + ATP => 2-deoxy-D-ribose 5-phosphate + ADP + H+  (cytoplasm)
   Genes: YALI0B14927g

840. diacylglycerol pyrophosphate phosphatase
   phosphatidate + H2O <=> diglyceride + 2 H+ + phosphate  (cytoplasm)
   Genes: YALI0B14531g

841. phosphatidylcholine diacylglycerol acyltransferase
   diglyceride + phosphatidylcholine => 1-acylglycerophosphocholine + triglyceride  (cytoplasm)
   Genes: YALI0E16797g

842. dihydoorotic acid dehydrogenase
   (S)-dihydroorotate + oxygen => hydrogen peroxide + orotate  (cytoplasm)
   Genes: YALI0D18920g

843. dihydrofolate reductase
   dihydrofolic acid + H+ + NADPH => THF + NADP(+)  (mitochondrion)
   Genes: YALI0C12771g

844. dihydroneopterin aldolase
   7,8-dihydroneopterin => 2-amino-6-(hydroxymethyl)-7,8-dihydropteridin-4-ol + glycolaldehyde  (mitochondrion)
   Genes: YALI0A02541g

845. 2-amino-4-hydroxy-6-hydroxymethyldihydropteridine diphosphokinase
   2-amino-6-(hydroxymethyl)-7,8-dihydropteridin-4-ol + ATP => (2-amino-4-hydroxy-7,8-dihydropteridin-6-yl)methyl trihydrogen diphosphate + AMP + H+  (mitochondrion)
   Genes: YALI0A02541g

846. dihydropteroate synthase
   (2-amino-4-hydroxy-7,8-dihydropteridin-6-yl)methyl trihydrogen diphosphate + 4-aminobenzoate => 7,8-dihydropteroate + pyrophosphate  (mitochondrion)
   Genes: YALI0A02541g

847. dihydropteroate synthase
   2-amino-6-(hydroxymethyl)-7,8-dihydropteridin-4-ol + 4-aminobenzoate => 7,8-dihydropteroate + H2O  (mitochondrion)
   Genes: YALI0A02541g

848. enoyl-CoA hydratase
   3-hydroxyacyl-CoA <=> trans-2,3-didehydroacyl-CoA + H2O  (endoplasmic reticulum)
   Genes: YALI0F11935g

849. ethanolamine kinase
   ATP + ethanolamine => ADP + H+ + O-phosphoethanolamine  (cytoplasm)
   Genes: YALI0E16907g

850. ethyl acetate-hydrolyzing esterase
   ethyl acetate + H2O => acetate + ethanol + H+  (cytoplasm)
   Genes: YALI0B07227g

851. exo-1,3-beta-glucan glucohydrase
   (1->3)-beta-D-glucan + H2O => D-glucose  (extracellular)
   Genes: YALI0E34155g or YALI0F05390g or YALI0B03564g or YALI0A07142g or YALI0C12056g or YALI0B17996g

852. farnesyltransferase to proteins with CAAX motif at C-terminus, where X={ser,cys,Met,ala}
   farnesyl diphosphate + protein with CAAX motif at C terminal, X={Ser,Cys,Met,Ala} <=> farnesylated protein with AAX motif at C terminal, X={Ser,Cys,Met,Ala}  (endoplasmic reticulum)
   Genes: YALI0D14762g and YALI0B16126g

853. C-terminal processing of farnesylated proteins I
   farnesylated protein with AAX motif at C terminal, X={Ser,Cys,Met,Ala} <=> farnesylated protein with hydroxyl C-terminal  (endoplasmic reticulum)
   Genes: YALI0F11033g

854. C-terminal processing of farnesylated proteins II
   farnesylated protein with hydroxyl C-terminal <=> farnesylated protein with methylated C-terminal  (endoplasmic reticulum)
   Genes: YALI0E22913g

855. farnesyltransferase to proteins with CAAX motif at C-terminus, where X={ser,cys,Met,ala}
   farnesyl diphosphate + protein with CAAX motif at C terminal, X={Leu,Phe} <=> geranylgeranylated protein with AAX motif at C terminal, X={Leu,Phe}  (endoplasmic reticulum)
   Genes: YALI0E09276g and YALI0B16126g

856. C-terminal processing of geranylgeranylated proteins I
   geranylgeranylated protein with AAX motif at C terminal, X={Leu,Phe} <=> geranylgeranylated protein with hydroxyl C-terminal  (endoplasmic reticulum)
   Genes: YALI0F11033g

857. C-terminal processing of geranylgeranylated proteins II
   geranylgeranylated protein with hydroxyl C-terminal <=> geranylgeranylated protein with methylated C-terminal  (endoplasmic reticulum)
   Genes: YALI0E22913g

858. fatty acid oxidation
   8 CoA + 8 NAD + NADPH + oleoyl-CoA + 8 oxygen + 8 H2O => 9 acetyl-CoA + 7 H+ + 8 hydrogen peroxide + 8 NADH + NADP(+)  (peroxisome)
   Genes: (YALI0C23859g or YALI0D24750g or YALI0E06567g or YALI0E27654g or YALI0E32835g or YALI0F10857g) and YALI0E18568g and YALI0E15378g and YALI0F22121g and YALI0C03003g

859. fatty acid oxidation
   8 CoA + 8 NAD + oleoyl-CoA + 7 oxygen + 8 H2O => 9 acetyl-CoA + 8 H+ + 7 hydrogen peroxide + 8 NADH  (peroxisome)
   Genes: (YALI0C23859g or YALI0D24750g or YALI0E06567g or YALI0E27654g or YALI0E32835g or YALI0F10857g) and YALI0E18568g and YALI0E15378g and YALI0F22121g

860. fatty acid oxidation
   8 CoA + 8 NAD + 2 NADPH + octadec-9-ynoyl-CoA + 8 oxygen + 8 H2O => 9 acetyl-CoA + 6 H+ + 8 hydrogen peroxide + 8 NADH + 2 NADP(+)  (peroxisome)
   Genes: (YALI0C23859g or YALI0D24750g or YALI0E06567g or YALI0E27654g or YALI0E32835g or YALI0F10857g) and YALI0E18568g and YALI0E15378g and YALI0F22121g and YALI0C03003g

861. fatty acid oxidation
   8 CoA + 8 NAD + NADPH + octadec-9-ynoyl-CoA + 7 oxygen + 8 H2O => 9 acetyl-CoA + 7 H+ + 7 hydrogen peroxide + 8 NADH + NADP(+)  (peroxisome)
   Genes: (YALI0C23859g or YALI0D24750g or YALI0E06567g or YALI0E27654g or YALI0E32835g or YALI0F10857g) and YALI0E18568g and YALI0E15378g and YALI0F22121g and YALI0C03003g

862. fatty acid oxidation
   8 CoA + 8 NAD + octadec-9-ynoyl-CoA + 6 oxygen + 8 H2O => 9 acetyl-CoA + 8 H+ + 6 hydrogen peroxide + 8 NADH  (peroxisome)
   Genes: (YALI0C23859g or YALI0D24750g or YALI0E06567g or YALI0E27654g or YALI0E32835g or YALI0F10857g) and YALI0E18568g and YALI0E15378g and YALI0F22121g

863. fatty-acid--CoA ligase (n-C26:0)
   ATP + cerotate + CoA <=> AMP + pyrophosphate + hexacosanoyl-CoA  (peroxisome)
   Genes: YALI0E16016g

864. acyl-CoA oxidase (hexacanoyl-CoA)
   hexacosanoyl-CoA + oxygen => hydrogen peroxide + trans-hexacos-2-enoyl-CoA  (peroxisome)
   Genes: YALI0E32835g or YALI0E06567g or YALI0D24750g or YALI0C23859g or YALI0E27654g or YALI0F10857g

865. 3-hydroxyacyl-CoA dehydratase (3-hydroxyhexacosyl-CoA)
   trans-hexacos-2-enoyl-CoA + H2O <=> (S)-3-hydroxyhexacosanoyl-CoA  (peroxisome)
   Genes: YALI0E15378g

866. 3-hydroxyacyl-CoA dehydrogenase (3-oxohexacosyl-CoA)
   (S)-3-hydroxyhexacosanoyl-CoA + NAD <=> 3-oxohexacosanoyl-CoA + H+ + NADH  (peroxisome)
   Genes: YALI0E15378g

867. acetyl-CoA acyltransferase (tetracosanoyl-CoA)
   3-oxohexacosanoyl-CoA + CoA => acetyl-CoA + tetracosanoyl-CoA  (peroxisome)
   Genes: YALI0E18568g

868. fatty acid oxidation (tetradecansoyl-CoA)
   3 CoA + 3 NAD + 3 oxygen + tetracosanoyl-CoA + 3 H2O => 3 acetyl-CoA + 3 H+ + 3 hydrogen peroxide + 3 NADH + stearoyl-CoA  (peroxisome)
   Genes: YALI0E15378g and YALI0E18568g and (YALI0E32835g or YALI0E06567g or YALI0D24750g or YALI0C23859g or YALI0E27654g or YALI0F10857g)

869. acyl-CoA oxidase (octadecanoyl-CoA)
   oxygen + stearoyl-CoA => hydrogen peroxide + trans-octadec-2-enoyl-CoA  (peroxisome)
   Genes: YALI0E32835g or YALI0E06567g or YALI0D24750g or YALI0C23859g or YALI0E27654g or YALI0F10857g

870. peroxisomal acyl-CoA thioesterase
   stearoyl-CoA + H2O => CoA + H+ + stearate  (peroxisome)
   Genes: YALI0F14729g

871. fatty-acid--CoA ligase (n-C24:0)
   ATP + CoA + lignoceric acid <=> AMP + pyrophosphate + tetracosanoyl-CoA  (peroxisome)
   Genes: YALI0E16016g

872. peroxisomal acyl-CoA thioesterase
   tetracosanoyl-CoA + H2O => CoA + H+ + lignoceric acid  (peroxisome)
   Genes: YALI0F14729g

873. fatty-acid--CoA ligase (tetradecenoate)
   ATP + CoA + myristoleate <=> AMP + pyrophosphate + tetradecenoyl-CoA  (peroxisome)
   Genes: YALI0D17864g

874. fatty acid oxidation
   6 CoA + 6 NAD + 5 oxygen + tetradecenoyl-CoA + 6 H2O => 7 acetyl-CoA + 6 H+ + 5 hydrogen peroxide + 6 NADH  (peroxisome)
   Genes: (YALI0C23859g or YALI0D24750g or YALI0E06567g or YALI0E27654g or YALI0E32835g or YALI0F10857g) and YALI0E18568g and YALI0E15378g and YALI0F22121g

875. fatty acid oxidation
   6 CoA + 6 NAD + NADPH + 6 oxygen + tetradecenoyl-CoA + 6 H2O => 7 acetyl-CoA + 5 H+ + 6 hydrogen peroxide + 6 NADH + NADP(+)  (peroxisome)
   Genes: (YALI0C23859g or YALI0D24750g or YALI0E06567g or YALI0E27654g or YALI0E32835g or YALI0F10857g) and YALI0E18568g and YALI0E15378g and YALI0F22121g and YALI0C03003g

876. galactokinase
   ATP + D-galactose => ADP + alpha-D-galactose 1-phosphate + H+  (cytoplasm)
   Genes: YALI0C13090g

877. galactose-1-phosphate uridylyltransferase
   alpha-D-galactose 1-phosphate + H+ + UTP <=> pyrophosphate + UDP-D-galactose  (cytoplasm)
   Genes: YALI0F23947g

878. UDPglucose 4-epimerase
   UDP-D-glucose <=> UDP-D-galactose  (cytoplasm)
   Genes: YALI0E26829g

879. UDPglucose--hexose-1-phosphate uridylyltransferase
   alpha-D-galactose 1-phosphate + UDP-D-glucose <=> D-glucose 1-phosphate + UDP-D-galactose  (cytoplasm)
   Genes: YALI0F23947g

880. UTP-glucose-1-phosphate uridylyltransferase
   D-glucose 1-phosphate + H+ + UTP <=> pyrophosphate + UDP-D-glucose  (cytoplasm)
   Genes: YALI0A02310g

881. alpha,alpha-trehalose-phosphate synthase (UDP-forming)
   D-glucose 6-phosphate + UDP-D-glucose => alpha,alpha-trehalose 6-phosphate + H+ + UDP  (cytoplasm)
   Genes: YALI0E14685g and YALI0E31086g

882. trehalose-phosphatase
   alpha,alpha-trehalose 6-phosphate + H2O => alpha,alpha-trehalose + phosphate  (cytoplasm)
   Genes: YALI0D14476g

883. alpha,alpha-trehalase
   alpha,alpha-trehalose + H2O <=> 2 D-glucose  (cytoplasm)
   Genes: YALI0D15598g

884. D-sorbitol reductase
   D-glucose + H+ + NADPH => D-glucitol + NADP(+)  (cytoplasm)
   Genes: YALI0D07634g

885. D-sorbitol dehydrogenase (D-fructose producing)
   D-glucitol + NAD => D-fructose + H+ + NADH  (cytoplasm)
   Genes: YALI0D01738g or YALI0C06171g or YALI0E12463g or YALI0A15147g or YALI0F25003g or YALI0F08129g or YALI0B08404g or YALI0E19921g or YALI0F29623g

886. hexokinase (D-fructose:ATP)
   ATP + D-fructose => ADP + D-fructose 6-phosphate + H+  (cytoplasm)
   Genes: YALI0B22308g

887. hexokinase (D-glucose:ATP)
   ATP + D-glucose => ADP + D-glucose 6-phosphate + H+  (cytoplasm)
   Genes: YALI0E20207g or YALI0B22308g or YALI0E15488g

888. myo-inositol-1-phosphate synthase
   D-glucose 6-phosphate => 1D-myo-inositol 1-phosphate  (cytoplasm)
   Genes: YALI0B04312g

889. myo-inositol 1-phosphatase
   1D-myo-inositol 1-phosphate + H2O => myo-inositol + phosphate  (cytoplasm)
   Genes: YALI0D04378g

890. phosphoglucomutase
   D-glucose 1-phosphate <=> D-glucose 6-phosphate  (cytoplasm)
   Genes: YALI0E02090g or YALI0E02244g

891. glycogen (starch) synthase
   UDP-D-glucose + H2O => amylose + H+ + UDP  (cytoplasm)
   Genes: YALI0C21065g and YALI0F18502g

892. 1,4-alpha-glucan branching enzyme
   amylose => glycogen + H2O  (cytoplasm)
   Genes: YALI0C06798g

893. glucan 1,4-alpha-glucosidase
   glycogen + H2O => D-glucose  (cytoplasm)
   Genes: YALI0A19074g

894. glycogen phosphorylase
   glycogen + phosphate => D-glucose 1-phosphate  (cytoplasm)
   Genes: YALI0F04169g

895. UDP-glucose:ergosterol glucosyltransferase
   ergosterol + UDP-D-glucose => ergosterol 3-beta-D-glucoside + H+ + UDP  (cytoplasm)
   Genes: YALI0D18403g

896. glucan 1,4-alpha-glucosidase, vacuole
   glycogen + H2O => D-glucose  (vacuole)
   Genes: YALI0E05203g

897. glycerophosphodiester phosphodiesterase (glycerophosphocholine)
   sn-glycero-3-phosphocholine + H2O => choline + H+ + glycerol 3-phosphate  (cytoplasm)
   Genes: YALI0E32791g

898. choline kinase
   ATP + choline <=> ADP + choline phosphate + H+  (cytoplasm)
   Genes: YALI0E16907g

899. GPI-anchor assembly, step 11, deacylation reaction as part of glycosylation
   glycan G13045 <=> glycan G13046  (endoplasmic reticulum)
   Genes: YALI0B10043g or YALI0F30767g or YALI0F03927g

900. GPI-anchor assembly, step 2
   6-(N-acetyl-alpha-D-glucosaminyl)-1-phosphatidyl-1D-myo-inositol + H2O <=> 6-(alpha-D-glucosaminyl)-1-phosphatidyl-1D-myo-inositol + acetate + H+  (endoplasmic reticulum)
   Genes: YALI0E21934g

901. acylation of GPI inositol at 2 position, GPI-anchor assembly, step 3
   6-(alpha-D-glucosaminyl)-1-phosphatidyl-1D-myo-inositol + palmitoyl-CoA <=> 6-(alpha-D-glucosaminyl)-O-acyl-1-phosphatidyl-1D-myo-inositol + CoA  (endoplasmic reticulum)
   Genes: YALI0C23793g

902. GPI-anchor assembly, step 5
   6-(alpha-D-glucosaminyl)-O-acyl-1-phosphatidyl-1D-myo-inositol + dolichyl D-mannosyl phosphate <=> 6-O-[alpha-D-mannosyl-(1->4)-alpha-D-glucosaminyl]-O-acyl-1-phosphatidyl-1D-myo-inositol + dolichyl phosphate  (endoplasmic reticulum)
   Genes: YALI0A20922g and YALI0E17391g

903. GPI-anchor assembly, step 6
   6-O-[alpha-D-mannosyl-(1->4)-alpha-D-glucosaminyl]-O-acyl-1-phosphatidyl-1D-myo-inositol + phosphatidylethanolamine <=> 6-O-{2-O-[(2-aminoethyl)phosphoryl]-alpha-D-mannosyl-(1->4)-alpha-D-glucosaminyl}-O-acyl-1-phosphatidyl-1D-myo-inositol  (endoplasmic reticulum)
   Genes: YALI0F20570g

904. GPI-anchor assembly, step 7
   6-O-{2-O-[(2-aminoethyl)phosphoryl]-alpha-D-mannosyl-(1->4)-alpha-D-glucosaminyl}-O-acyl-1-phosphatidyl-1D-myo-inositol + dolichyl D-mannosyl phosphate <=> 6-O-{alpha-D-mannosyl-(1->6)-2-O-[(2-aminoethyl)phosphoryl]-alpha-D-mannosyl-(1->4)-alpha-D-glucosaminyl}-O-acyl-1-phosphatidyl-1D-myo-inositol + dolichyl phosphate  (endoplasmic reticulum)
   Genes: YALI0F11649g

905. GPI-anchor assembly, step 8
   6-O-{alpha-D-mannosyl-(1->6)-2-O-[(2-aminoethyl)phosphoryl]-alpha-D-mannosyl-(1->4)-alpha-D-glucosaminyl}-O-acyl-1-phosphatidyl-1D-myo-inositol + dolichyl D-mannosyl phosphate <=> 6-O-{alpha-D-mannosyl-(1->2)-alpha-D-mannosyl-(1->6)-2-O-[(2-aminoethyl)phosphoryl]-alpha-D-mannosyl-(1->4)-alpha-D-glucosaminyl}-O-acyl-1-phosphatidyl-1D-myo-inositol  (endoplasmic reticulum)
   Genes: YALI0D04202g

906. GPI-anchor assembly, step 9
   6-O-{alpha-D-mannosyl-(1->2)-alpha-D-mannosyl-(1->6)-2-O-[(2-aminoethyl)phosphoryl]-alpha-D-mannosyl-(1->4)-alpha-D-glucosaminyl}-O-acyl-1-phosphatidyl-1D-myo-inositol + phosphatidylethanolamine <=> 6-[6-(2-aminoethylphosphoryl)-alpha-mannosyl-(1->6)-2-(2-aminoethylphosphoryl)-alpha-mannosyl-(1->6)-alpha-2-(2-aminoethylphosphoryl)mannosyl-(1->4)-alpha-glucosaminyl]-O-acyl-1-phosphatidyl-1D-myo-inositol + diglyceride  (endoplasmic reticulum)
   Genes: YALI0E03960g or YALI0E12089g

907. cholinephosphotransferase
   CDP-choline + diglyceride => CMP + phosphatidylcholine  (endoplasmic reticulum)
   Genes: YALI0C10989g

908. dolichyl-phosphate-mannose--protein mannosyltransferase
   dolichyl D-mannosyl phosphate <=> dolichyl phosphate + H+ + mannan  (endoplasmic reticulum)
   Genes: YALI0E05929g or (YALI0E15081g and YALI0C23364g)

909. GTP cyclohydrolase I
   GTP + H2O => 7,8-dihydroneopterin 3'-triphosphate + formate + H+  (cytoplasm)
   Genes: YALI0A10310g

910. alkaline phosphatase (dihydroneopterin)
   7,8-dihydroneopterin 3'-triphosphate + 3 H2O => 7,8-dihydroneopterin + 2 H+ + 3 phosphate  (cytoplasm)
   Genes: YALI0F16709g

911. dihydroneopterin triphosphate pyrophosphatase
   7,8-dihydroneopterin 3'-triphosphate + H2O => 7,8-dihydroneopterin 3'-phosphate + pyrophosphate + H+  (cytoplasm)
   Evidence: PMID 18846089

912. dihydroneopterin monophosphate dephosphorylase
   7,8-dihydroneopterin 3'-phosphate + H2O => 7,8-dihydroneopterin + phosphate  (cytoplasm)
   Genes: YALI0E33495g

913. GTP cyclohydrolase II
   GTP + 3 H2O => 2,5-diamino-4-hydroxy-6-(5-phosphoribosylamino)pyrimidine + pyrophosphate + formate + 2 H+  (cytoplasm)
   Genes: YALI0E02288g

914. 2,5-diamino-6-ribosylamino-4(3H)-pyrimidinone 5'-phosphate reductase (NADPH)
   2,5-diamino-4-hydroxy-6-(5-phosphoribosylamino)pyrimidine + H+ + NADPH => 2,5-diamino-6-(5-phosphono)ribitylamino-4(3H)-pyrimidinone + NADP(+)  (cytoplasm)
   Genes: YALI0D06501g

915. 2,5-diamino-6-ribitylamino-4(3H)-pyrimidinone 5'-phosphate deaminase
   2,5-diamino-6-(5-phosphono)ribitylamino-4(3H)-pyrimidinone + H+ + H2O => 5-amino-6-(5-phosphoribitylamino)uracil + ammonium  (cytoplasm)
   Genes: YALI0F12199g

916. pyrimidine phosphatase
   5-amino-6-(5-phosphoribitylamino)uracil + H2O => 5-amino-6-(D-ribitylamino)uracil + phosphate  (cytoplasm)
   Evidence: PMID 18846089

917. GTP diphosphohydrolase
   GTP + 2 H2O => GMP + 2 H+ + 2 phosphate  (cytoplasm)
   Genes: YALI0C19712g

918. hexokinase (D-mannose:ATP)
   ATP + D-mannose => ADP + D-mannose 6-phosphate + H+  (cytoplasm)
   Genes: YALI0B22308g

919. phosphomannomutase
   D-mannose 1-phosphate <=> D-mannose 6-phosphate  (cytoplasm)
   Genes: YALI0D13112g

920. histidyl-tRNA synthetase
   ATP + L-histidine + tRNA(His), mitchondrial => AMP + pyrophosphate + His-tRNA(His)  (mitochondrion)
   Genes: YALI0E13123g

921. protein production
   His-tRNA(His) => protein  (mitochondrion)

922. hydrogen peroxide reductase (thioredoxin)
   hydrogen peroxide + TRX1 => 2 H2O + YLR043C disulphide  (peroxisome)
   Genes: YALI0E25091g and YALI0F01496g

923. hydroxyacylglutathione hydrolase
   (R)-S-lactoylglutathione + H2O => (R)-lactate + glutathione + H+  (mitochondrion)
   Genes: YALI0D06974g

924. (R)-lactate:ferricytochrome-c 2-oxidoreductase
   (R)-lactate + 2 ferricytochrome c => 2 ferrocytochrome c + pyruvate  (mitochondrion)
   Genes: YALI0C06446g and YALI0D09273g

925. ferrocytochrome-c:hydrogen-peroxide oxidoreductase
   2 ferrocytochrome c + hydrogen peroxide => 2 ferricytochrome c + 2 H2O  (mitochondrion)
   Genes: YALI0D09273g and YALI0F20504g

926. glutathione peroxidase, mitochondria
   2 glutathione + hydrogen peroxide <=> glutathione disulfide + 2 H2O  (mitochondrion)
   Genes: YALI0F21219g

927. glutathione oxidoreductase
   glutathione disulfide + H+ + NADPH => 2 glutathione + NADP(+)  (mitochondrion)
   Genes: YALI0E18029g and YALI0F21219g

928. inorganic diphosphatase
   pyrophosphate + H2O => H+ + 2 phosphate  (cytoplasm)
   Genes: YALI0F13541g

929. inorganic diphosphatase
   pyrophosphate + H2O => H+ + 2 phosphate  (mitochondrion)
   Genes: YALI0F13541g

930. isoamyl acetate-hydrolyzing esterase
   isoamyl acetate + H2O => acetate + H+ + isoamylol  (cytoplasm)
   Genes: YALI0B07227g

931. isobutyl acetate-hydrolyzing esterase
   isobutyl acetate + H2O => acetate + H+ + isobutanol  (cytoplasm)
   Genes: YALI0B07227g

932. isoleucyl-tRNA synthetase
   ATP + L-isoleucine + tRNA(Ile), mitchondrial => AMP + pyrophosphate + Ile-tRNA(Ile)  (mitochondrion)
   Genes: YALI0C10780g

933. protein production
   Ile-tRNA(Ile) => protein  (mitochondrion)

934. itaconate-CoA ligase (ADP-forming)
   ATP + CoA + itaconate(2-) <=> ADP + itaconyl-CoA + phosphate  (mitochondrion)
   Genes: YALI0D04741g and YALI0E24013g

935. L-allo-threonine aldolase
   L-allothreonine => acetaldehyde + L-glycine  (cytoplasm)
   Genes: YALI0A21417g

936. L-glutamate 5-semialdehyde dehydratase
   L-glutamic 5-semialdehyde <=> 1-pyrroline-5-carboxylate + H+ + H2O  (mitochondrion)
   Evidence: PMID 18846089

937. 1-pyrroline-5-carboxylate dehydrogenase
   1-pyrroline-5-carboxylate + NAD + 2 H2O => H+ + L-glutamate + NADH  (mitochondrion)
   Evidence: PMID 387737

938. L-hydroxyproline dehydrogenase (NAD)
   NAD + trans-4-hydroxy-L-proline => 1-pyrroline-3-hydroxy-5-carboxylic acid + 2 H+ + NADH  (mitochondrion)
   Genes: YALI0B09647g

939. L-hydroxyproline reductase (NAD)
   1-pyrroline-3-hydroxy-5-carboxylic acid + 2 H+ + NADH => NAD + trans-4-hydroxy-L-proline  (cytoplasm)
   Genes: YALI0B14399g

940. L-hydroxyproline reductase (NADP)
   1-pyrroline-3-hydroxy-5-carboxylic acid + 2 H+ + NADPH => NADP(+) + trans-4-hydroxy-L-proline  (cytoplasm)
   Genes: YALI0B14399g

941. L-sorbitol dehydrogenase (L-sorbose-producing)
   L-glucitol + NAD => H+ + L-sorbose + NADH  (cytoplasm)
   Genes: YALI0D01738g or YALI0C06171g or YALI0E12463g or YALI0A15147g or YALI0F25003g or YALI0F08129g or YALI0B08404g or YALI0E19921g or YALI0F29623g

942. L-threonine deaminase
   L-threonine => 2-oxobutanoate + ammonium  (mitochondrion)
   Genes: YALI0D02497g

943. 2-oxobutanoate dehydrogenase
   2-oxobutanoate + CoA + NAD => CO2 + NADH + propionyl-CoA  (mitochondrion)
   Evidence: PMID 8136709

944. lanosterol synthase
   (S)-2,3-epoxysqualene => lanosterol  (cytoplasm)
   Genes: YALI0F04378g

945. cytochrome P450 lanosterol 14-alpha-demethylase (NAD)
   2 H+ + lanosterol + 3 NADH + 3 oxygen => 4,4-dimethyl-5alpha-cholesta-8,14,24-trien-3beta-ol + formate + 3 NAD + 4 H2O  (cytoplasm)
   Genes: YALI0B05126g and (YALI0D11330g or YALI0D04983g) and YALI0D12122g

946. C-14 sterol reductase
   4,4-dimethyl-5alpha-cholesta-8,14,24-trien-3beta-ol + H+ + NADPH => 14-demethyllanosterol + NADP(+)  (cytoplasm)
   Genes: YALI0B23298g

947. C-4 sterol methyl oxidase (4,4-dimethylzymosterol)
   14-demethyllanosterol + 3 H+ + 3 NADPH + 3 oxygen => 4beta-methylzymosterol-4alpha-carboxylic acid + 3 NADP(+) + 4 H2O  (cytoplasm)
   Genes: YALI0F11297g

948. C-3 sterol dehydrogenase (4-methylzymosterol)
   4beta-methylzymosterol-4alpha-carboxylic acid + NAD => 3-dehydro-4-methylzymosterol + CO2 + H+ + NADH  (cytoplasm)
   Genes: YALI0C22165g

949. C-3 sterol keto reductase (4-methylzymosterol)
   3-dehydro-4-methylzymosterol + H+ + NADPH => 4alpha-methylzymosterol + NADP(+)  (cytoplasm)
   Genes: YALI0B17644g

950. cytochrome P450 lanosterol 14-alpha-demethylase (NADP)
   2 H+ + lanosterol + 3 NADPH + 3 oxygen => 4,4-dimethyl-5alpha-cholesta-8,14,24-trien-3beta-ol + formate + 3 NADP(+) + 4 H2O  (cytoplasm)
   Genes: YALI0B05126g and YALI0D04422g

951. leucyl-tRNA synthetase
   ATP + L-leucine + tRNA(Leu), mitchondrial => AMP + pyrophosphate + Leu-tRNA(Leu)  (mitochondrion)
   Genes: YALI0F02299g

952. protein production
   Leu-tRNA(Leu) => protein  (mitochondrion)

953. leukotriene A4 hydrolase
   leukotriene A4 + H2O <=> (5S,6S)-di-HETE  (cytoplasm)
   Genes: YALI0F00396g

954. leukotriene A4 hydrolase
   leukotriene A4 + H2O <=> (5S,6S)-di-HETE  (nucleus)
   Genes: YALI0F00396g

955. leukotriene A4 hydrolase
   leukotriene A4 + H2O <=> Delta(6)-trans,Delta(8)-cis-leukotriene B4  (cytoplasm)
   Genes: YALI0F00396g

956. leukotriene A4 hydrolase
   leukotriene A4 + H2O <=> Delta(6)-trans,Delta(8)-cis-leukotriene B4  (nucleus)
   Genes: YALI0F00396g

957. leukotriene A4 hydrolase
   leukotriene A4 + H2O <=> leukotriene B4  (cytoplasm)
   Genes: YALI0F00396g

958. leukotriene A4 hydrolase
   leukotriene A4 + H2O <=> leukotriene B4  (nucleus)
   Genes: YALI0F00396g

959. lysyl-tRNA synthetase
   ATP + L-lysine + tRNA(Lys), mitchondrial => AMP + pyrophosphate + Lys-tRNA(Lys)  (mitochondrion)
   Genes: YALI0D23639g

960. protein production
   Lys-tRNA(Lys) => protein  (mitochondrion)

961. mannose-1-phosphate guanylyltransferase
   D-mannose 1-phosphate + GTP + H+ => pyrophosphate + GDP-alpha-D-mannose  (cytoplasm)
   Genes: YALI0C06490g

962. beta-1,4 mannosyltransferase
   GDP-alpha-D-mannose + N,N'-diacetylchitobiosyldiphosphodolichol <=> beta-D-mannosyldiacetylchitobiosyldiphosphodolichol  (cytoplasm)
   Genes: YALI0E34133g

963. methionyl-tRNA synthetase
   ATP + L-methionine + tRNA(Met), mitchondrial => AMP + pyrophosphate + Met-tRNA(Met)  (mitochondrion)
   Genes: YALI0D03619g

964. protein production
   Met-tRNA(Met) => protein  (mitochondrion)

965. mevalonate kinase (atp)
   (R)-mevalonate + ATP => (R)-5-phosphomevalonic acid + ADP + H+  (cytoplasm)
   Genes: YALI0B16038g

966. mevalonate kinase (gtp)
   (R)-mevalonate + GTP => (R)-5-phosphomevalonic acid + GDP + H+  (cytoplasm)
   Genes: YALI0B16038g

967. N-formyltyrosine oxidase
   H+ + 2 N-formyl-L-tyrosine + NADPH => N,N'-diformyldityrosine + NADP(+)  (cytoplasm)
   Genes: YALI0D04422g and (YALI0B21824g or YALI0E14509g)

968. NAD diphosphatase
   NAD + H2O => AMP + 2 H+ + NMN  (peroxisome)
   Genes: YALI0F08283g

969. NAD kinase
   ATP + NAD => ADP + H+ + NADP(+)  (cytoplasm)
   Genes: YALI0E23991g or YALI0E27874g

970. NAD kinase
   ATP + NAD => ADP + H+ + NADP(+)  (mitochondrion)
   Genes: YALI0E17963g

971. NAD nucleosidase
   NAD + H2O => ADP-ribose + H+ + nicotinamide  (cytoplasm)
   Evidence: PMID 18846089

972. NAD nucleosidase nuclear
   NAD + H2O <=> ADP-ribose + H+ + nicotinamide  (nucleus)
   Genes: YALI0D20724g or YALI0D02145g or YALI0F11583g

973. NAD synthase (nh3)
   ammonium + ATP + deamido-NAD(+) => AMP + pyrophosphate + H+ + NAD  (nucleus)
   Genes: YALI0A20108g

974. NADH kinase
   ATP + NADH <=> ADP + H+ + NADPH  (cytoplasm)
   Genes: YALI0E23991g or YALI0E27874g

975. NADH kinase mitochondrial
   ATP + NADH <=> ADP + H+ + NADPH  (mitochondrion)
   Genes: YALI0E23991g or YALI0E27874g

976. NatC complex assembly
   MAK31 + MAK10 + MAK3 <=> MAK10:MAK3:MAK31  (cytoplasm)
   Genes: YALI0F08591g and YALI0C11539g
   Evidence: PMID 11274203

977. nicotinamidase
   nicotinamide + H2O <=> ammonium + nicotinate  (mitochondrion)
   Genes: YALI0A21153g

978. NAPRtase
   PRPP + H+ + nicotinate => pyrophosphate + nicotinic acid D-ribonucleotide  (mitochondrion)
   Genes: YALI0B00220g

979. nicotinate-nucleotide adenylyltransferase
   ATP + H+ + nicotinic acid D-ribonucleotide => deamido-NAD(+) + pyrophosphate  (mitochondrion)
   Genes: YALI0E25652g

980. nicotinamide-nucleotide adenylyltransferase
   ATP + H+ + NMN <=> pyrophosphate + NAD  (nucleus)
   Genes: YALI0E25652g

981. nicotinate-nucleotide diphosphorylase (carboxylating)
   PRPP + 2 H+ + quinolinate(2-) => CO2 + pyrophosphate + nicotinic acid D-ribonucleotide  (mitochondrion)
   Genes: YALI0E07073g

982. nucleoside-diphosphatase (ADP)
   ADP + H2O => AMP + H+ + phosphate  (cytoplasm)
   Genes: YALI0C19712g

983. nucleoside-diphosphatase (GDP)
   GDP + H2O => GMP + H+ + phosphate  (cytoplasm)
   Genes: YALI0C19712g

984. nucleoside-diphosphatase (GDP), Golgi
   GDP + H2O => GMP + H+ + phosphate  (Golgi)
   Genes: YALI0C17941g

985. nucleoside-diphosphatase (UDP)
   UDP + H2O => H+ + phosphate + UMP  (cytoplasm)
   Genes: YALI0C19712g

986. nucleoside-diphosphate kinase (ATP:UDP)
   ATP + UDP <=> ADP + UTP  (cytoplasm)
   Genes: YALI0F09229g

987. CTP synthase (NH3)
   ammonium + ATP + UTP => ADP + CTP + 2 H+ + phosphate  (cytoplasm)
   Genes: YALI0B05368g

988. UTP diphosphohydrolase
   UTP + 2 H2O => 2 H+ + 2 phosphate + UMP  (cytoplasm)
   Genes: YALI0C19712g

989. nucleoside-triphosphatase (GTP)
   GTP + H2O => GDP + H+ + phosphate  (cytoplasm)
   Evidence: PMID 18846089

990. O-glycosylation of proteins by PMT1:PMT2
   dolichyl D-mannosyl phosphate + secretory protein with appropriate seryl or threonyl group <=> O-mannosylated protein  (endoplasmic reticulum)
   Genes: YALI0E15081g and YALI0C23364g

991. orotidine-5'-phosphate decarboxylase
   H+ + orotidine 5'-(dihydrogen phosphate) => CO2 + UMP  (cytoplasm)
   Genes: YALI0F21527g

992. panthetheine-phosphate adenylyltransferase
   ATP + H+ + pantetheine 4'-phosphate => 3'-dephospho-CoA + pyrophosphate  (mitochondrion)
   Evidence: PMID 18846089

993. dephospho-CoA kinase
   3'-dephospho-CoA + ATP => ADP + CoA + H+  (mitochondrion)
   Evidence: PMID 18846089

994. phenylalanyl-tRNA synthetase
   ATP + L-phenylalanine + tRNA(Phe), mitchondrial => AMP + pyrophosphate + Phe-tRNA(Phe)  (mitochondrion)
   Genes: YALI0C18535g

995. protein production
   Phe-tRNA(Phe) => protein  (mitochondrion)

996. phosphatidyl glycerol phospholipase C
   phosphatidylglycerol + H2O <=> diglyceride + glycerol 3-phosphate  (lipid particle)
   Genes: YALI0F08217g

997. diacylglycerol acyltransferase
   acyl-CoA + diglyceride <=> CoA + 4 H+ + triglyceride  (lipid particle)
   Genes: YALI0E32769g

998. glycerol-3-phosphate/dihydroxyacetone phosphate acyltransferase
   acyl-CoA + glycerol 3-phosphate <=> 1-acyl-sn-glycerol 3-phosphate + CoA + 2 H+  (lipid particle)
   Genes: YALI0C00209g

999. 1-acyl-sn-gylcerol-3-phosphate acyltransferase
   1-acyl-sn-glycerol 3-phosphate + acyl-CoA <=> CoA + 4 H+ + phosphatidate  (lipid particle)
   Genes: YALI0E18964g

1000. phosphatidylethanolamine methyltransferase
   phosphatidylethanolamine + S-adenosyl-L-methionine => H+ + phosphatidyl-N-methylethanolamine + S-adenosyl-L-homocysteine  (endoplasmic reticulum)
   Genes: YALI0E06061g

1001. phosphatidylinositol 4,5-bisphosphate 5-phosphatase
   1-phosphatidyl-1D-myo-inositol 4,5-bisphosphate + H2O => 1-phosphatidyl-1D-myo-inositol 4-phosphate + 2 H+ + phosphate  (cytoplasm)
   Genes: YALI0D06413g

1002. polyphosphatidylinositol phosphatase
   1-phosphatidyl-1D-myo-inositol 4-phosphate + H2O <=> 1-phosphatidyl-1D-myo-inositol + 2 H+ + phosphate  (cytoplasm)
   Genes: YALI0D06413g

1003. phosphatidylinositol 3-phosphate phosphatase
   1-phosphatidyl-1D-myo-inositol 3-phosphate + H2O <=> 1-phosphatidyl-1D-myo-inositol + 2 H+ + phosphate  (cytoplasm)
   Genes: YALI0E23738g or YALI0D06413g

1004. type II phosphatidylinositol 4-kinase
   1-phosphatidyl-1D-myo-inositol + ATP + H+ <=> 1-phosphatidyl-1D-myo-inositol 4-phosphate + ADP  (cytoplasm)
   Genes: YALI0A02453g

1005. phosphatidylinositol 4,5-bisphosphate 5-phosphatase
   1-phosphatidyl-1D-myo-inositol 4,5-bisphosphate + H2O <=> 1-phosphatidyl-1D-myo-inositol 4-phosphate + 2 H+ + phosphate  (endoplasmic reticulum)
   Genes: YALI0F12177g

1006. phosphatidylinositol phosphate phosphatase
   1-phosphatidyl-1D-myo-inositol 4-phosphate + H2O <=> 1-phosphatidyl-1D-myo-inositol + 2 H+ + phosphate  (endoplasmic reticulum)
   Genes: YALI0D05995g

1007. phosphatidylinositol phosphate phosphatase
   1-phosphatidyl-1D-myo-inositol 3-phosphate + H2O <=> 1-phosphatidyl-1D-myo-inositol + 2 H+ + phosphate  (endoplasmic reticulum)
   Genes: YALI0D05995g

1008. phosphatidylinositol 4-kinase
   1-phosphatidyl-1D-myo-inositol + ATP + H+ <=> 1-phosphatidyl-1D-myo-inositol 4-phosphate + ADP  (Golgi)
   Genes: YALI0B02376g

1009. phosphatidylinositol 4-kinase
   1-phosphatidyl-1D-myo-inositol + ATP + H+ => 1-phosphatidyl-1D-myo-inositol 4-phosphate + ADP  (nucleus)
   Genes: YALI0B02376g

1010. phosphatidylinositol-4-phosphate 5-kinase
   1-phosphatidyl-1D-myo-inositol 4-phosphate + ATP + H+ <=> 1-phosphatidyl-1D-myo-inositol 4,5-bisphosphate + ADP  (nucleus)
   Genes: YALI0F23573g

1011. phospholipase C
   1-phosphatidyl-1D-myo-inositol 4,5-bisphosphate + H2O => 1D-myo-inositol 1,4,5-trisphosphate + diglyceride  (nucleus)
   Genes: YALI0C04180g

1012. inositol-1,4,5-triphosphate 6-kinase, nucleus
   1D-myo-inositol 1,4,5-trisphosphate + ATP + H+ => 1D-myo-inositol 1,4,5,6-tetrakisphosphate + ADP  (nucleus)
   Genes: YALI0B11286g

1013. inositol-1,4,5,6- tetrakisphosphate 3-kinase, nucleus
   1D-myo-inositol 1,4,5,6-tetrakisphosphate + ATP + H+ => ADP + myo-inositol 1,3,4,5,6-pentakisphosphate  (nucleus)
   Genes: YALI0B11286g

1014. inositol-1,3,4,5,6-pentakisphosphate 2-kinase
   ATP + H+ + myo-inositol 1,3,4,5,6-pentakisphosphate => ADP + myo-inositol hexakisphosphate  (nucleus)
   Genes: YALI0E07161g

1015. inositol-1,4,5-trisphosphate 3-kinase, nucleus
   1D-myo-inositol 1,4,5-trisphosphate + ATP + H+ => 1D-myo-inositol 1,3,4,5-tetrakisphosphate + ADP  (nucleus)
   Genes: YALI0B11286g

1016. inositol-1,3,4,5-triphosphate 6-kinase, nucleus
   1D-myo-inositol 1,3,4,5-tetrakisphosphate + ATP + H+ => ADP + myo-inositol 1,3,4,5,6-pentakisphosphate  (nucleus)
   Genes: YALI0B11286g